PLXNB2 (Homo sapiens): relations recorded in Comparative Toxicogenomics Database
Pathway Commons computed the links between genes from records about chemicals. Many just mean that two genes share a chemical or a treatment in the cited papers.

PLXNB2 has its state changed by ABCB1 [PMID 25728017, 28903495]; ALAD [PMID 16341691, 19515364, 20510440, 28903495, 30025905, 30081045]; ALDH2 [PMID 28212632, 28903495]; BACH1 [PMID 28903495, 36096218]; GCLM [PMID 25728017, 28903495]; GSTT1 [PMID 25728017, 28903495]; HECTD4 [PMID 28212632, 28903495]; MT2A [PMID 22005883, 28903495]; MYL2 [PMID 28212632, 28903495]; SLC11A2 [PMID 25483413, 28903495]; SLC4A7 [PMID 17687451, 28903495]; STIM1 [PMID 24953315, 28903495]; TRPC1 [PMID 24953315, 28903495]; VDR [PMID 19515364, 20692022, 23433214, 28903495].
PLXNB2 is affected by (S)-colchicine [PMID 24211769]; 14-Deoxy-11,12-didehydroandrographolide [PMID 22101062]; 17beta-estradiol [PMID 22574217]; 2-methylcholine [PMID 21179406]; 4,4'-sulfonyldiphenol [PMID 31945527]; Aflatoxin B2 alpha [PMID 30157460]; Arsenic [PMID 25304211]; Bisphenol B [PMID 34186270]; Copper [PMID 24690739]; N(alpha)-methyl-L-tryptophan [PMID 31054353]; Selenium [PMID 19244175]; acrolein [PMID 32699268]; acrylamide [PMID 32763439]; adenine [PMID 24211769]; aflatoxin B1 [PMID 20106945, 21632981]; alpha-pinene [PMID 32699268]; aristolochic acid A [PMID 33212167]; benzo[a]pyrene [PMID 21632981, 27901495]; benzo[e]pyrene [PMID 30157460]; bisphenol A [PMID 27271280, 30903817, 31601247, 34186270]; bisphenol F [PMID 34186270]; carbamazepine [PMID 25979313]; cisplatin [PMID 21858171]; coumestrol [PMID 19167446]; disulfiram [PMID 24690739].
PLXNB2 is affected by doxorubicin [PMID 29803840]; ethyl methanesulfonate [PMID 23649840]; formaldehyde [PMID 23649840]; isobutanol [PMID 29432896]; ivermectin [PMID 32959892]; lead(0) [PMID 19921347, 28903495]; methapyrilene [PMID 30157460]; methyl methanesulfonate [PMID 23649840]; nickel atom [PMID 23195993]; ozone [PMID 32699268]; paracetamol [PMID 21420995, 22230336, 26690555]; perfluorohexanesulfonic acid [PMID 25812627]; perfluorononanoic acid [PMID 25812627]; perfluorooctane-1-sulfonic acid [PMID 25812627]; perfluorooctanoic acid [PMID 25812627]; phenytoin [PMID 14741686]; piroxicam [PMID 21858171]; quercetin [PMID 21632981]; tert-butyl hydroperoxide [PMID 15336504]; triclosan [PMID 30510588]; valproic acid [PMID 23179753, 29154799]; volatile organic compound [PMID 32699268].